Barrett Epithelium
Organism: Homo sapiens
Source: DisGeNet, disease

Members (16):
1. ASCC1, CDH13, CTHRC1, CXCL8, CYP26A1, GAST, HGF, MCL1, MSR1, NR1I2, PPARG, PTGS2, RELA, RPRM, SLC9A1, SST